SIPA1: innate immunity interactions
Curated in InnateDB. Organism: Homo sapiens.

- CDKN1A physically associates with SIPA1 (physical association; CDKN1A DNA). coimmunoprecipitation, epithelial cell, embryonic kidney cell line, PMID 21988832